Tamalin (MGI:MGI:1860303)
GO-CAM causal activity model. Organism: Mus musculus.

Annotated activities:
- Tamalin acts causally upstream of or within intracellular protein transport [PMID 11850456]
- Tamalin acts causally upstream of or within signal transduction [PMID 10828067]
- Tamalin has protein binding; input Cyth3 [PMID 10828067]
Other statements:
- Tamalin (located in cytoplasm) [PMID 11850456]
- Tamalin (located in nuclear envelope lumen) [PMID 11850456]
- Tamalin (located in plasma membrane) [PMID 10828067]